Pathway: L-threonine biosynthesis
Organism: Yersinia enterocolitica serotype O:8 / biotype 1B (strain NCTC 13174 / 8081)

Class: Amino-acid biosynthesis

Sub-pathway: L-threonine from L-aspartate
Step 4 of 5: Homoserine kinase, gene thrB (YE0601), UniProt A1JJC7, EC 2.7.1.39
  L-homoserine + ATP = O-phospho-L-homoserine + ADP + H(+) [RHEA:13985]
  Location: Cytoplasm
  Function: Catalyzes the ATP-dependent phosphorylation of L-homoserine to L-homoserine phosphate.
  Evidence for the pathway: by sequence model
